MNXR123695: reaction in the MetaNetX namespace

Reaction: a reduced two electron carrier (MNXM36) + bupropion (MNXM97214) = Erythrohydrobupropion (MNXM731776) + Acceptor (MNXM8975)
Not balanced or not checked.
Compounds:
- a reduced two electron carrier (MNXM36; metacycM:Donor-H2), H4*, charge 0, SMILES [H][*]([H])([H])[H]
- bupropion (MNXM97214; chebi:3219), C13H18ClNO, charge 0, SMILES CC(NC(C)(C)C)C(=O)C1=CC=CC(Cl)=C1
- Erythrohydrobupropion (MNXM731776; chebi:165201), C13H21ClNO, charge 1, SMILES C[C@H]([NH2+]C(C)(C)C)[C@H](O)C1=CC(Cl)=CC=C1
- Acceptor (MNXM8975; keggC:C00028)
EC numbers: 1.1

The same reaction in each source database:
- MetaCyc RXN66-183: erythrohydrobupropion + an oxidized electron carrier <= bupropion + a reduced two electron carrier
- ModelSEED rxn47380: Acceptor + R,S-hydrobupropion = Bupropion + Donor-H2
